CLDN5: pathway-derived functional interactions
Reactome functional interaction network. Organism: Homo sapiens.

- CLDN5 is acted on by [expression control] EGR1, EP300, YY1.